Human UMOD PMID:20172860
GO-CAM causal activity model. Organism: Mus musculus, Homo sapiens.
Gene products: Kif3a, Nphp1, UMOD, Umod

Activities:
1. activity of UMOD [PMID 20172860]
   is causally upstream of or within gene expression [PMID 20172860]
Other statements:
- Kif3a (active in cilium) [PMID 20172860]
- Nphp1 (active in cilium) [PMID 20172860]
- UMOD (active in cilium) [PMID 20172860]
- UMOD (active in mitotic spindle pole body) [PMID 20172860]
- UMOD (located in cell surface) [PMID 20172860]
- Umod (active in cilium) [PMID 20172860]